Pathway: L-methionine biosynthesis via de novo pathway
Organism: Lysinibacillus sphaericus (strain C3-41)

Class: Amino-acid biosynthesis

Sub-pathway: O-acetyl-L-homoserine from L-homoserine
Step 1 of 1: Homoserine O-acetyltransferase, gene metAA (Bsph_3026), UniProt B1HPA1, EC 2.3.1.31
  L-homoserine + acetyl-CoA = O-acetyl-L-homoserine + CoA [RHEA:13701]
  Location: Cytoplasm
  Function: Transfers an acetyl group from acetyl-CoA to L-homoserine, forming acetyl-L-homoserine.
  Evidence for the pathway: by sequence model
